3-hydroxypropyl-glucosinolate (cpd22018) in ModelSEED biochemistry

formula C10H18NO10S2, charge -1, mass 377.0; SMILES O=S(=O)([O-])O/N=C(/CCCO)S[C@@H]1O[C@H](CO)[C@@H](O)[C@H](O)[C@H]1O; InChIKey WIGYSAIZPJAWDF-GLVDENFASA-M

Synonyms: (Z)-3-hydroxypropyl glucosinolate

MetaCyc 3-HYDROXYPROPYL-GLUCOSINOLATE; ChEBI 183090

Formed in:
- Glucoiberin <=> 3-hydroxypropyl-glucosinolate (rxn23786)
- H2O + O2 + Glucoiberin => H+ + methanesulfonate + 3-hydroxypropyl-glucosinolate (rxn44212)
Consumed in:
- Sinapoyl-CoA + 3-hydroxypropyl-glucosinolate <=> CoA + 3-sinapoyloxypropylglucosinolate (rxn21835)
- Benzoyl-CoA + 3-hydroxypropyl-glucosinolate <=> CoA + 3-benzoyloxypropyl-glucosinolate (rxn23787)
- H2O + 3-hydroxypropyl-glucosinolate <=> D-Glucose + H+ + (Z)-3-hydroxypropyl-N-(sulfonatooxy)methanimidothioate (rxn56681)